3-deoxy-D-manno-octulosonate biosynthesis in Haemophilus influenzae (strain 86-028NP)

Class: Carbohydrate biosynthesis

Sub-pathway: 3-deoxy-D-manno-octulosonate from D-ribulose 5-phosphate
Step 2 of 3: 2-dehydro-3-deoxyphosphooctonate aldolase, gene kdsA (NTHI1576), UniProt Q4QKR7, EC 2.5.1.55
  D-arabinose 5-phosphate + phosphoenolpyruvate + H2O = 3-deoxy-alpha-D-manno-2-octulosonate-8-phosphate + phosphate [RHEA:14053]
  Location: Cytoplasm
  Evidence for the pathway: by sequence model
